EC 5.6.1.3: plus-end-directed kinesin ATPase (BRENDA) (part 7 of 8)

pH optimum:
- 6.5 (in the presence of microtubles); Oryza sativa Japonica Group [Umezu 2011]
- 6.8 (assay at); Homo sapiens [Wang 2015]
- 7.5 (assay at); Homo sapiens [Muretta 2013]

pH range:
- 5.5-9 (in the presence of microtubles); Oryza sativa Japonica Group [Umezu 2011]

Temperature optimum:
- monomeric and dimeric activation energies (Arrhenius equation) 5.2 kJ/mol and 4.1 kJ/mol, respectively; Neurospora crassa [Adio 2009b]
- 20 °C (assay at); Homo sapiens [Muretta 2013]
- 22 °C (assay at room temperature); Homo sapiens [Schiemann 2010]
- 25 °C (assay at); Homo sapiens [Wang 2015]

pI:
- 10.6 (theoretical isoelectric point of Klp6p); Schizosaccharomyces pombe [Grissom 2009]
- 5.6 (theoretical isoelectric point of Klp5p); Schizosaccharomyces pombe [Grissom 2009]

Crystal structure:
- catalytic domain in the ADP- and adenosine-5'-(beta,gamma-imido)triphosphate-bound states, hanging drop vapour diffusion method, using 0.1 MES (pH 6.5), 15% polyethylene glycol 20000, at 4°C; Drosophila melanogaster [Cochran 2009]
- crystal structure analysis of ubiquitous kinesin motor domain and kinesin motor domain with docked neck linker, PDB IDs 1BG2 and 1MKJ, respectively; Homo sapiens [Shang 2014]
- crystal structure analysis, PDB IDs 4HNA, 1BG2, and 1II6, structure modeling; Homo sapiens [Chakraborty 2015]
- His7-tagged KIF4 motor domain construct KIF4-344 in complex with AMPPNP, sitting drop vapour diffusion method, mixing of 15 mg/ml protein in 10 mM TrisHCl, pH 8.0, 100 mM NaCl, and 1 mM DTT with a reservoir solution containing 28% w/v PEG 4000, 100 mM Tris-HCl, pH 8.5, and 200 mM sodium acetate, in the presence of 5 mM AMPPNP, X-ray diffraction strcuture determination and analysis at 1.71 A resolution, molecular replacement and modeling; Mus musculus [Chang 2013]
- KIF1A-ADP crystals are grown by vapour diffusion, 0.002 ml protein solution containing approx. 15 mg/ml protein are mixed with 0.002 ml reservoir buffer consisting of 30% polyethylene glycol 4000, 100 mM Tris-HCl, pH 8.5, 200 mM sodium acetate, 8% sucrose, 4 mM ADP and 10 mM MgCl2, crystals of KIF1A-beta,gamma-methyleneadenosine 5-triphosphate are obtained using 27% polyethylene glycol 4000, 100 mM MES-NaOH, pH 6.5 and 200 mM sodium acetate as reservoir buffer, crystals are soaked in buffer containing 20 mM beta,gamma-methyleneadenosine 5-triphosphate and 40 mM MgCl2 before data collection, crystals of KIF1A and KIF1A-beta,gamma-methyleneadenosine 5-triphosphate diffract to 2.2 and 2.0 A, respectively; Mus musculus [Kikkawa 2004]
- purified recombinant Eg5 motor domain, residues 1-369, in complex with inhibitor PVZB1194, sitting drop vapor diffusion method, at 4°C, mixing of 500 nl of 6 mg/ml protein in 50 mM PIPES-NaOH, pH 6.8, 250 mM NaCl, 2 mM MgCl2, 1 mM EGTA-NaOH, 1 mM TCEP-HCl, and 10% w/v sucrose, and inhibitor PVZB1194 (ratio 1:3 or 1:4 with enzyme) solution with 500 nl of the reservoir solution containing 19% w/v PEG 3350, 0.1 M MES-NaOH, pH 6.0, and 200 mM NaNO3, 1 week, followed by microseeding, X-ray diffraction structure determination and analysis at 2.8 A resolution; Homo sapiens [Yokoyama 2015]
- purified recombinant minimal functional domain Kif2C-(sN+M)-sL2 in complex with ADP, by vapor diffusion using a crystallization buffer consisting of 0.1 M Tris-HCl, pH 8.0, 1.5 M ammonium sulfate, and 10% ethylene glycol, at 20°C, X-ray diffraction structure determination and analysis at 2.6 A resolution, molecular replacement using HsKif2C motor domain-ADP, PDB ID 2HEH, as a starting model; Homo sapiens [Wang 2015]
- study of the discovery and optimization of hexahydr-2H-pyranol[3,2-c]quinolines, HHPQs as inhibitors. Crystallographic data demonstrate that these potent and selectve inhibitors bind in an allosteric pocket of kinesin-5 distant from the nucleotide and microtubule binding sites; Homo sapiens [Schiemann 2010]
- truncated protein comprised of the conserved motor domain of NcKin3, the following 14 amino acids, and a Cys-tag, in complex with MgADP bound to the active site. The NcKin3 motor decorates microtubules at a stoichiometry of one head per alphabeta-tubulin heterodimer, forming an axial periodicity of 8 nm; Neurospora crassa [Marx 2008]
- vapor diffusion at 4°C in hanging drops; Homo sapiens [Parke 2010]

Cloning:
- baculovirus expression; Xenopus laevis [Kwok 2006]
- C-terminal motor domain (amino acid residues 372-717) expressed in Escherichia coli BL21(DE3); Oryza sativa Japonica Group [Umezu 2011]
- cDNA expression library CHO2 antigen cloned, subcloned into pVL1392 and expressed in ovarian Sf9 cells; Homo sapiens [Kuriyama 1995]
- cDNA, PCR to identify new KIFs; Mus musculus [Nakagawa 1997]
- cloning of the DdUnc104 gene, also known as ksnA gene, by PCR amplified cDNA; Dictyostelium discoideum [Pollock 1999]
- different parts of the protein and fusion proteins expressed in Arabidopsis thaliana, His tagged KP1-tail expressed in Escherichia coli BL21 (DE3); Arabidopsis thaliana [Yang 2011]
- expressed in COS-1 cells; Homo sapiens [Martinez 2008]
- expressed in Escherichia coli BL21 cells; Xenopus laevis [Kapitein 2008]
- expressed in Escherichia coli BL21(DE3) cells; Homo sapiens [Luo 2008]
- expressed in Escherichia coli BL21(RIL); Homo sapiens [Verbrugge 2009]
- expressed in Escherichia coli Rosetta (DE3)pLysS cells or Sf9 cells, overexpression of Klp5p or Klp6p in fission yeast is lethal; Schizosaccharomyces pombe [Grissom 2009]
- expressed in Saccharomyces cerevisiae strain AH109; Rattus norvegicus [Bisbal 2009]
- expressed in Sf9 cells; Drosophila melanogaster [van den Wildenberg 2008]
- expression in Escherichia coli; Drosophila sp. (in: flies), Drosophila melanogaster, Rattus norvegicus, Mus musculus [Song 1996, Farrell 2002, Auerbach 2005, Yamada 2007]
- expression in Escherichia coli as C-terminal His-tagged protein; Homo sapiens [Luo 2007]
- expression in Escherichia coli of C-terminally truncated fragment comprised of amino acids 1-439 fused to glutathione S-transferase; Homo sapiens [Okumura 2006]
- expression in Escherichia coli of full-length and truncated Kif3. Kif3-592 consists of amino acids 1-592, comprising motor domain, neck and partial stalk, Kif3-342 consists of amino acids 1-342 and comprises motor domain and partial neck; Dictyostelium discoideum [Roehlk 2008]
- expression in Escherichia coli of human conventional kinesin in which the C-terminus is truncated at residue 560 and 6-His is fused at the C-terminus; Homo sapiens [Yonekura 2006]
- expression in Escherichia coli of truncated protein comprised of the conserved motor domain of NcKin3, the following 14 amino acids, and a Cys-tag. The polypeptide NcKin3-434 is 434 + 9 residues long; Neurospora crassa [Marx 2008]
- expression of chimaeric KIF1A construct in Escherichia coli; Mus musculus [Kikkawa 2004]
- expression of N-terminal truncated, His-tagged Eg5-437 and Eg5-367 in Escherichia coli; Homo sapiens [Cochran 2004]
- expression of truncated kiesin Eg5-367; Homo sapiens [Cochran 2006]
- gene KIF11, recombinant expression of C-terminally His6-tagged wild-type Eg51-369 and mutants in Escherichia coli BL21(DE3)pLysS; Homo sapiens [Yokoyama 2015]
- gene Tb927.11.10760; Trypanosoma brucei [Hu 2012b]
- GST fusions of TbKIN-C and the motor domain of TbKIN-C expressed in Escherichia coli BL21; Trypanosoma brucei [Hu 2012a]
- His tagged motor domains, amino acid residues 1-368 and 1-358, expressed in Escherichia coli B834(DE3); Homo sapiens [Zhao 2010]
- His tagged protein expressed in Sf9 cells; Homo sapiens [Friel 2011]
- into pmCherry-C1 vector, from HeLa cell library; Homo sapiens [Masuda 2011]
- KAP gene; Chlamydomonas sp. [Mueller 2005]
- KHC cloned and expressed in Escherichia coli BL21(DE3)pLysS; Drosophila sp. (in: flies) [Song 1996]
- KIF2beta cDNA PCR amplified and cloned; Mus musculus [Santama 1998]
- KIF3A and KIF3B, PCR amplified cDNA; Mus musculus [Yamazaki 1995]
- kinesin gene cloned and expressed in Escherichia coli BL21(DE3); Homo sapiens [Rice 1999]
- N-terminal part, residues 2-368; Homo sapiens [Nagarajan 2012]
- overexpression of dominant negative forms of the KIF3A motor subunit and the KAp3 accessory subunit in HeLa cells; Homo sapiens [Brown 2005]
- partial clone of TLKIF1 cloned; Thermomyces lanuginosus [Pollock 1999]
- rat kinesin heavy chain (amino acid residues 1-430) is introduced to the BamHI site of the pET14b-catchin and expressed in Escherichia coli BL21-CodonPlus (DE3) RIL cells; Rattus norvegicus [Taba 2008]
- recombinant expression of a KIF4 motor domain construct, KIF4-344 comprising residues 1-344 of KIF4 followed by a His7-tag in Escherichia coli strain BL21(DE3); Mus musculus [Chang 2013]
- recombinant expression of C-terminally His-and biotin-tagged heavy chain residues 1-432 in Escherichia coli strain BL21; Homo sapiens [DeBerg 2013]
- recombinant expression of C-terminally His6 tagged enzyme mutant W127C; Homo sapiens [Muretta 2013]
- recombinant expression of mouse KIF5B kinesin heavy chain, truncated at alanine 888 with a C-terminal biotin tag and N-terminal His6-tagged enzyme KIF5B, expression of C-terminally FLAG-tagged K888 heavy chain wild-type and mutants in Spodoptera frugiperda Sf9 cells using a baculovirus expression system; Mus musculus [DeBerg 2013]
- recombinant expression of the wild-type and mutant minimal functional domain of Kif2C, a fragment comprising the proximal part of the neck region and the motor domain; Homo sapiens [Wang 2015]
- residues 1-369 expressed in Escherichia coli BL21(DE3) Rosetta; Homo sapiens [Parke 2010]
- subcloning of human kinesin K560; Homo sapiens [Case 2000, Tomishige 2000]
- the C-terminal truncated fragments of human Eg5 (amino acids 1-439 of human Eg5) fused to GST (E439GST) and amino acids 1-430 of Drosophila conventional kinesin (kinesin heavy chain: KHC) fused to GST (K430GST) are expressed in Escherichia coli; Homo sapiens [Okumura 2006]
- truncated version HK560 (residue 1-560); Homo sapiens [Uchimura 2010]
- wild type and R210K mutant enzymes are expressed in Escherichia coli BL21(DE3) pLysS cells; Drosophila melanogaster [Thoresen 2008]

Purification:
- cation exchange chromatography, Ni-affinity chromatography; Homo sapiens [Friel 2011]
- copurification of orphan kinesin TbKIN-D and kinetoplastid-specific kinesin TbKIN-C by tandem affinity purification in a two-step chromatography; Trypanosoma brucei [Hu 2012b]
- glutathione Sepharose, only motor domains are soluble; Trypanosoma brucei [Hu 2012a]
- His tagged KP1-tail; Arabidopsis thaliana [Yang 2011]
- immobilized metal ion affinity chromatography (Co2+); Oryza sativa Japonica Group [Umezu 2011]
- immobilized metal ion affinity chromatography (Ni2+); Homo sapiens [Zhao 2010]
- ion exchange chromatography (SP Sepharose), gel filtration, ion exchange chromatography (SourceQ column); Homo sapiens [Parke 2010]
- KIF3; Gallus gallus [Jimeno 2006b]
- KIF3B, recombinant protein expressed in baculovirus-Sf9 expression system; Mus musculus [Yamazaki 1995]
- Ni-NTA affinity column chromatography and Superose 6 gel filtration; Drosophila melanogaster [van den Wildenberg 2008]
- Ni-NTA agarose affinity chromatography; Homo sapiens [Luo 2008]
- Ni-NTA column chromatography; Drosophila melanogaster, Homo sapiens [Thoresen 2008, Hackney 2009, Yildiz 2008]
- Ni-NTA column chromatography and gel filtration; Homo sapiens [Asenjo 2009]
- Ni-NTA column chromatography, Superdex 200 gel filtration, and SP Sepharose column chromatography; Schizosaccharomyces pombe [Grissom 2009]
- purified by phosphocellulose an Q-Sepharose chromatography; Homo sapiens [Verbrugge 2009]
- recombinant C-terminally FLAG-tagged K888 heavy chain wild-type and mutants from Sf9 cells by affinity chromatography; Mus musculus [DeBerg 2013]
- recombinant C-terminally His6-tagged wild-type Eg51-369 and mutants from Escherichia coli BL21(DE3)pLysS by nickel affinity and cation exchange chromatography; Homo sapiens [Yokoyama 2015]
- recombinant Eg5-437 and Eg5-367; Homo sapiens [Cochran 2004]
- recombinant heavy chain residues 1-432 from Escherichia coli strain BL21 by nickel affinity chormatography; Homo sapiens [DeBerg 2013]
- recombinant His7-tagged KIF4 motor domain construct KIF4-344 from Escherichia coli strain BL21(DE3) by nickel affinity and cation exchange chromatography, followed gel filtration and dialysis; Mus musculus [Chang 2013]
- recombinant KIF1A; Mus musculus [Kikkawa 2004]
- recombinant protein, expressed in Escherichia coli; Drosophila sp. (in: flies) [Song 1996]
- recombinant protein, purified from bacterial extracts; Homo sapiens [Kuriyama 1995, Rice 1999]
- the C-terminal truncated fragments of human Eg5 (amino acids 1-439 of human Eg5) fused to GST (E439GST) and amino acids 1-430 of Drosophila conventional kinesin (kinesin heavy chain: KHC) fused to GST (K430GST) are expressed in Escherichia coli; Homo sapiens [Okumura 2006]
- the purified protein co-sediments with microtubules, but the majority of the protein remains in the supernatant in the absence of microtubules, indicating that the motor domain of BC12 binds microtubules; Oryza sativa Japonica Group [Zhang 2010]
- ultracentrifugation and Superose 6 gel filtration; Rattus norvegicus [Taba 2008]

Application:
- medicine (appears tempting to test whether blocking KIF2beta expression in host cells may inhibit parasite entry without affecting host cell viability, KIF2beta antisense oligonucleotides could act as preventive agents for parasite infection); Mus musculus [Santama 1998]
- medicine (inhibition of mitotic spindles is a pharmaceutically validated strategy for cancer therapeutics, human Eg5 in addition to microtubules represents an attractive target molecule for novel clinical therapies in the treatment of human malignancies, kinesin spindle protein Eg5 is a target for anticancer therapies); Homo sapiens [Yokoyama 2015]
- pharmacology (a bias that favors motion toward the minus-end of microtubules might be used to tune transport in healthy cells when properly regulated but contribute to a disease state when misregulated); Mus musculus [DeBerg 2013]
- pharmacology (a bias that favors motion toward the minus-end of microtubules, cf. EC 3.6.4.5, might be used to tune transport in healthy cells when properly regulated but contribute to a disease state when misregulated); Homo sapiens [DeBerg 2013]

Names used:
- At KIN14h; Arabidopsis thaliana [Yang 2011]
- BC12; Oryza sativa Japonica Group [Zhang 2010]
- BC12 (Brittle Culm12, a gene coding for kinesin-4 protein); Oryza sativa Japonica Group [Zhang 2010]
- Brittle Culm12; Oryza sativa Japonica Group [Zhang 2010]
- Brittle Culm12 (a gene coding for kinesin-4 protein); Oryza sativa Japonica Group [Zhang 2010]
- CAK/KCM1; Xenopus laevis [Santama 1998]
- CELF56E3; Caenorhabditis elegans [Nakagawa 1997]
- conventional kinesin; Chlorocebus aethiops, Aspergillus nidulans, Rattus norvegicus, Ustilago maydis, Homo sapiens [Jouvenet 2004, Zhang 2003, Auerbach 2005, Straube 2006, Taba 2008, Shang 2014]
- DdUnc104; Dictyostelium discoideum [Pollock 1999]
- depolymerizing kinesin MCAK; Homo sapiens [Helenius 2006]
- Eg5; Xenopus laevis, Homo sapiens [Song 1996, Nakagawa 1997, Cochran 2004, Skoufias 2006, Valentine 2006, Kwok 2006, Kapitein 2008, Yokoyama 2015, Muretta 2013]
- Eg5 kinesin; Homo sapiens [Parke 2010]
- Egs5; Homo sapiens [Nagarajan 2012]
- Eh Klp5; Entamoeba histolytica [Dastidar 2006]
- HK560 (truncated kinesin-1 (residue 1-560)); Homo sapiens [Uchimura 2010]
- HsEgs5; Homo sapiens [Nagarajan 2012]
- K888; Homo sapiens [DeBerg 2013]
- KCBP; Arabidopsis thaliana [Reddy 2002]
- KHC; Drosophila sp. (in: flies) [Song 1996]
- KIF10; Mus musculus [Nakagawa 1997]
- KIF11; Mus musculus, Homo sapiens [Nakagawa 1997, Yokoyama 2015]
- KIF13A; Mus musculus [Nakagawa 1997]
- KIF13B; Mus musculus [Nakagawa 1997]
- KIF15; Mus musculus [Nakagawa 1997]
- KIF16A; Mus musculus [Nakagawa 1997]
- KIF16B; Mus musculus [Nakagawa 1997]
- KIF18A; Homo sapiens [Masuda 2011, Braun 2015, Locke 2017]
- Kif18A/kinesin-8; Homo sapiens [Masuda 2011]
- KIF1A; Mus musculus, Homo sapiens [Nakagawa 1997, Santama 1998, Pollock 1999, Kikkawa 2004, Okada 2003, DeBerg 2013]
- KIF1B; Mus musculus [Nakagawa 1997, Santama 1998]
- KIF2; Mus musculus [Santama 1998]
- KIF2beta; Mus musculus [Santama 1998]
- Kif2C; Homo sapiens [Wang 2015]
- KIF3; Gallus gallus, Dictyostelium discoideum [Jimeno 2006b, Roehlk 2008]
- KIF3A; Mus musculus [Yamazaki 1995, Nakagawa 1997, Jimeno 2006a]
- KIF3A (motor subunit); Homo sapiens [Brown 2005]
- KIF3B; Mus musculus [Yamazaki 1995, Nakagawa 1997]
- KIF3C (kinesin-2 subunit); Mus musculus [Mans 2008]
- KIF4; Rattus norvegicus, Mus musculus [Bisbal 2009, Chang 2013]
- KIF4 (a plus-end-directed, microtubule-stimulated ATPase); Homo sapiens [Martinez 2008]
- KIF4 ATPase; Mus musculus [Chang 2013]
- KIF4A; Homo sapiens [Martinez 2008]
- KIF5; Mus musculus [Nakagawa 1997]
- KIF5A; Mus musculus, Homo sapiens [Nakagawa 1997, Kirchner 1999]
- KIF5B; Mus musculus, Homo sapiens [Nakagawa 1997, Asenjo 2009, DeBerg 2013]
- KIF5C; Mus musculus, Homo sapiens [Nakagawa 1997, Kirchner 1999]
- KIF6; Mus musculus [Nakagawa 1997]
- KIF7; Mus musculus [Nakagawa 1997]
- KIF8; Mus musculus [Nakagawa 1997]
- KIFC1; Mus musculus [Zhang 2004a]
- KIFC2; Mus musculus [Nakagawa 1997]
- kimesin-13; Cricetulus griseus [Moores 2006]
- Kin1; Ustilago maydis [Straube 2006]
- Kin3; Neurospora crassa [Marx 2008]
- Kin5; Tetrahymena thermophila [Awan 2004]
- KINA; Aspergillus nidulans [Zhang 2003]
- KINA kinesin; Aspergillus nidulans [Zhang 2003]
- kinesin; Drosophila melanogaster, Homo sapiens, Oryza sativa Japonica Group [Hackney 2009, Yildiz 2008, Fang 2018]
- kinesin Eg5; Homo sapiens, Xenopus sp. [Cochran 2006, Krzysiak 2006, Kapitein 2005, Okumura 2006, Barsanti 2010, Abualhasan 2012]
- kinesin I; Mus musculus, Drosophila melanogaster [Varadi 2003, Cha 2002]
- kinesin II; Tetrahymena thermophila [Awan 2004]
- kinesin KIF16B; Homo sapiens [Hoepfner 2005]
- kinesin KIF1C (member of the kinesin-3 family); Homo sapiens [Kopp 2006]
- kinesin KP1; Arabidopsis thaliana [Yang 2011]
- kinesin MCAK/XKCM1; Xenopus sp. [Kinoshita 2006]
- kinesin O12 (classified as kinesin-14 family member); Oryza sativa Japonica Group [Umezu 2011]
- kinesin spindle protein; Homo sapiens [Rickert 2008, Nagarajan 2012, Yokoyama 2015]
- kinesin spindle protein (a member of the kinesin-5 family); Homo sapiens [Luo 2008]

References:
[Kuriyama 1995] Kuriyama, R.; Kofron, M.; Essner, R.; Kato, T.; Dragas-Granoic, S.; Omoto, C.K.; Khodjakov, A. Characterization of a minus end-directed kinesin-like motor protein from cultured mammalian cells (1995), J. Cell Biol., 129, 1049-1059.
[Yamazaki 1995] Yamazaki, H.; Nakata, T.; Okada, Y.; Hirokawa, N. KIF3A/B: a heterodimeric kinesin superfamily protein that works as a microtubule plus end-directed motor for membrane organelle transport (1995), J. Cell Biol., 130, 1387-1399.
[Song 1996] Song, H.; Endow, S.A. Binding sites on microtubules of kinesin motors of the same or opposite polarity (1996), Biochemistry, 35, 11203-11209.
[Nakagawa 1997] Nakagawa, T.; Tanaka, Y.; Matsuoka, E.; Kondo, S.; Okada, Y.; Noda, Y.; Kanai, Y.; Hirokawa, N. Identification and classification of 16 new kinesin superfamily (KIF) proteins in mouse genome (1997), Proc. Natl. Acad. Sci. USA, 94, 9654-9659.
[Santama 1998] Santama, N.; Krijnse-Locker, J.; Griffiths, G.; Noda, Y.; Hirokawa, N.; Dotti, C.G. KIF2beta, a new kinesin superfamily protein in non-neuronal cells, is associated with lysosomes and may be implicated in their centrifugal translocation (1998), EMBO J., 17, 5855-5867.
[Kirchner 1999] Kirchner, J.; Woehlke, G.; Schliwa, M. Universal and unique features of kinesin motors: insights from a comparison of fungal and animal conventional kinesins (1999), Biol. Chem., 380, 915-921.
[Pollock 1999] Pollock, N.; de Hostos, E.L.; Turck, C.W.; Vale, R.D. Reconstitution of membrane transport powered by a novel dimeric kinesin motor of the Unc104/KIF1A family purified from Dictyostelium (1999), J. Cell Biol., 147, 493-506.
[Rice 1999] Rice, S.; Lin, A.W.; Safer, D.; Hart, C.L.; Naber, N.; Carragher, B.O.; Cain, S.M.; Pechatnikova, E.; Wilson-Kubalek, E.M.; Whittaker, M.; Pate, E.; Cooke, R.; Taylor, E.W.; Milligan, R.A.; Vale, R.D. A structural change in the kinesin motor protein that drives motility (1999), Nature, 402, 778-784.
[Case 2000] Case, R.B.; Rice, S.; Hart, C.L.; Ly, B.; Vale, R.D. Role of the kinesin neck linker and catalytic core in microtubule-based motility (2000), Curr. Biol., 10, 157-160.
[Tomishige 2000] Tomishige, M.; Vale, R.D. Controlling kinesin by reversible disulfide cross-linking. Identifying the motility-producing conformational change (2000), J. Cell Biol., 151, 1081-1092.
[Varadi 2003] Varadi, A.; Tsuboi, T.; Johnson-Cadwell, L.I.; Allan, V.J.; Rutter, G.A. Kinesin I and cytoplasmic dynein orchestrate glucose-stimulated insulin-containing vesicle movements in clonal MIN6 beta-cells (2003), Biochem. Biophys. Res. Commun., 311, 272-282.
[Farrell 2002] Farrell, C.M.; Mackey, A.T.; Klumpp, L.M.; Gilbert, S.P. The role of ATP hydrolysis for kinesin processivity (2002), J. Biol. Chem., 277, 17079-17087.
[Reddy 2002] Reddy, V.S.; Reddy, A.S. The calmodulin-binding domain from a plant kinesin functions as a modular domain in conferring Ca2+-calmodulin regulation to animal plus- and minus-end kinesins (2002), J. Biol. Chem., 277, 48058-48065.
[Cochran 2004] Cochran, J.C.; Sontag, C.A.; Maliga, Z.; Kapoor, T.M.; Correia, J.J.; Gilbert, S.P. Mechanistic analysis of the mitotic kinesin Eg5 (2004), J. Biol. Chem., 279, 38861-38870.
[Jouvenet 2004] Jouvenet, N.; Monaghan, P.; Way, M.; Wileman, T. Transport of African swine fever virus from assembly sites to the plasma membrane is dependent on microtubules and conventional kinesin (2004), J. Virol., 78, 7990-8001.
[Zhang 2003] Zhang, J.; Li, S.; Fischer, R.; Xiang, X. Accumulation of cytoplasmic dynein and dynactin at microtubule plus ends in Aspergillus nidulans is kinesin dependent (2003), Mol. Biol. Cell, 14, 1479-1488.
[Cha 2002] Cha, B.J.; Serbus, L.R.; Koppetsch, B.S.; Theurkauf, W.E. Kinesin I-dependent cortical exclusion restricts pole plasm to the oocyte posterior (2002), Nat. Cell Biol., 4, 592-598.
[Kikkawa 2004] Kikkawa, M.; Sablin, E.P.; Okada, Y.; Yajima, H.; Fletterick, R.J.; Hirokama, N. Switch-based mechanism of kinesin motors (2004), Nature, 411, 439-445.
[Okada 2003] Okada, Y.; Higuchi, H.; Hirokawa, N. Processivity of the single-headed kinesin KIF1A through biased binding to tubulin (2003), Nature, 424, 574-577.
[Cochran 2006] Cochran, J.C.; Krzysiak, T.C.; Gilbert, S.P. Pathway of ATP hydrolysis by monomeric kinesin Eg5 (2006), Biochemistry, 45, 12334-12344.
[Hoepfner 2005] Hoepfner, S.; Severin, F.; Cabezas, A.; Habermann, B.; Runge, A.; Gillooly, D.; Stenmark, H.; Zerial, M. Modulation of receptor recycling and degradation by the endosomal kinesin KIF16B (2005), Cell, 121, 437-450.
[Moores 2006] Moores, C.A.; Cooper, J.; Wagenbach, M.; Ovechkina, Y.; Wordeman, L.; Milligan, R.A. The role of the kinesin-13 neck in microtubule depolymerization (2006), Cell Cycle, 5, 1812-1815.
[Awan 2004] Awan, A.; Bernstein, M.; Hamasaki, T.; Satir, P. Cloning and characterization of Kin5, a novel Tetrahymena ciliary kinesin II (2004), Cell Motil. Cytoskeleton, 58, 1-9.
[Zhang 2004a] Zhang, Y.; Sperry, A.O. Comparative analysis of two C-terminal kinesin motor proteins: KIFC1 and KIFC5A (2004), Cell Motil. Cytoskeleton, 58, 213-230.
[Dastidar 2006] Dastidar, P.G.; Majumder, S.; Lohia, A. Eh Klp5 is a divergent member of the kinesin 5 family that regulates genome content and microtubular assembly in Entamoeba histolytica (2006), Cell. Microbiol., 9, 316-328.
[Krzysiak 2006] Krzysiak, T.C.; Wendt, T.; Sproul, L.R.; Tittmann, P.; Gross, H.; Gilbert, S.P.; Hoenger, A. A structural model for monastrol inhibition of dimeric kinesin Eg5 (2006), EMBO J., 25, 2263-2273.
[Jimeno 2006a] Jimeno, D.; Lillo, C.; Roberts, E.A.; Goldstein, L.S.B.; Williams, D.S. Kinesin-2 and photoreceptor cell death: requirement of motor subunits (2006), Exp. Eye Res., 82, 351-353.
[Jimeno 2006b] Jimeno, D.; Feiner, L.; Lillo, C.; Teofilo, K.; Goldstein, L.S.; Pierce, E.A.; Williams, D.S. Analysis of kinesin-2 function in photoreceptor cells using synchronous Cre-loxP knockout of Kif3a with RHO-Cre (2006), Invest. Ophthalmol. Vis. Sci., 47, 5039-5046.
[Auerbach 2005] Auerbach, S.D.; Johnson, K.A. Alternating site ATPase pathway of rat conventional kinesin (2005), J. Biol. Chem., 280, 37048-37060.
[Skoufias 2006] Skoufias, D.A.; DeBonis, S.; Saoudi, Y.; Lebeau, L.; Crevel, I.; Cross, R.; Wade, R.H.; Hackney, D.; Kozielski, F. S-trityl-L-cysteine is a reversible, tight binding inhibitor of the human kinesin Eg5 that specifically blocks mitotic progression (2006), J. Biol. Chem., 281, 17559-17569.
[Kinoshita 2006] Kinoshita, K.; Noetzel, T.L.; Arnal, I.; Drechsel, D.N.; Hyman, A.A. Global and local control of microtubule destabilization promoted by a catastrophe kinesin MCAK/XKCM1 (2006), J. Muscle Res. Cell Motil., 27, 107-114.
[Mueller 2005] Mueller, J.; Perrone, C.A.; Bower, R.; Cole, D.G.; Porter, M.E. The FLA3 KAP subunit is required for localization of kinesin-2 to the site of flagellar assembly and processive anterograde intraflagellar transport (2005), Mol. Biol. Cell, 16, 1341-1354.
[Kopp 2006] Kopp, P.; Lammers, R.; Aepfelbacher, M.; Woehlke, G.; Rudel, T.; Machuy, N.; Steffen, W.; Linder, S. The kinesin KIF1C and microtubule plus ends regulate podosome dynamics in macrophages (2006), Mol. Biol. Cell, 17, 2811-2823.
[Straube 2006] Straube, A.; Hause, G.; Fink, G.; Steinberg, G. Conventional kinesin mediates microtubule-microtubule interactions in vivo (2006), Mol. Biol. Cell, 17, 907-916.
[Valentine 2006] Valentine, M.T.; Fordyce, P.M.; Krzysiak, T.C.; Gilbert, S.P.; Block, S.M. Individual dimers of the mitotic kinesin motor Eg5 step processively and support substantial loads in vitro (2006), Nat. Cell Biol., 8, 470-476.
[Kwok 2006] Kwok, B.H.; Kapitein, L.C.; Kim, J.H.; Peterman, E.J.; Schmidt, C.F.; Kapoor, T.M. Allosteric inhibition of kinesin-5 modulates its processive directional motility (2006), Nat. Chem. Biol., 2, 480-485.
[Kapitein 2005] Kapitein, L.C.; Peterman, E.J.; Kwok, B.H.; Kim, J.H.; Kapoor, T.M.; Schmidt, C.F. The bipolar mitotic kinesin Eg5 moves on both microtubules that it crosslinks (2005), Nature, 435, 114-118.
[Helenius 2006] Helenius, J.; Brouhard, G.; Kalaidzidis, Y.; Diez, S.; Howard, J. The depolymerizing kinesin MCAK uses lattice diffusion to rapidly target microtubule ends (2006), Nature, 441, 115-119.
[Okumura 2006] Okumura, H.; Nakazawa, J.; Tsuganezawa, K.; Usui, T.; Osada, H.; Matsumoto, T.; Tanaka, A.; Yokoyama, S. Phenothiazine and carbazole-related compounds inhibit mitotic kinesin Eg5 and trigger apoptosis in transformed culture cells (2006), Toxicol. Lett., 166, 44-52.
[Brown 2005] Brown, C.L.; Maier, K.C.; Stauber, T.; Ginkel, L.M.; Wordeman, L.; Vernos, I.; Schroer, T.A. Kinesin-2 is a motor for late endosomes and lysosomes (2005), Traffic, 6, 1114-1124.
[Rickert 2008] Rickert, K.W.; Schaber, M.; Torrent, M.; Neilson, L.A.; Tasber, E.S.; Garbaccio, R.; Coleman, P.J.; Harvey, D.; Zhang, Y.; Yang, Y.; Marshall, G.; Lee, L.; Walsh, E.S.; Hamilton, K.; Buser, C.A. Discovery and biochemical characterization of selective ATP competitive inhibitors of the human mitotic kinesin KSP (2008), Arch. Biochem. Biophys., 469, 220-231.
[Yonekura 2006] Yonekura, H.; Nomura, A.; Ozawa, H.; Tatsu, Y.; Yumoto, N.; Uyeda, T.Q. Mechanism of tail-mediated inhibition of kinesin activities studied using synthetic peptides (2006), Biochem. Biophys. Res. Commun., 343, 420-427.
[Marx 2008] Marx, A.; Mueller, J.; Mandelkow, E.M.; Woehlke, G.; Bouchet-Marquis, C.; Hoenger, A.; Mandelkow, E. X-ray structure and microtubule interaction of the motor domain of Neurospora crassa NcKin3, a kinesin with unusual processivity (2008), Biochemistry, 47, 1848-1861.
[Roehlk 2008] Roehlk, C.; Rohlfs, M.; Leier, S.; Schliwa, M.; Liu, X.; Parsch, J.; Woehlke, G. Properties of the Kinesin-1 motor DdKif3 from Dictyostelium discoideum (2008), Eur. J. Cell Biol., 87, 237-249.
[Luo 2008] Luo, L.; Carson, J.D.; Molnar, K.S.; Tuske, S.J.; Coales, S.J.; Hamuro, Y.; Sung, C.M.; Sudakin, V.; Auger, K.R.; Dhanak, D.; Jackson, J.R.; Huang, P.S.; Tummino, P.J.; Copeland, R.A. Conformation-dependent ligand regulation of ATP hydrolysis by human KSP - activation of basal hydrolysis and inhibition of microtubule-stimulated hydrolysis by a single, small molecule modulator (2008), J. Am. Chem. Soc., 130, 7584-7591.
[Yamada 2007] Yamada, M.D.; Nakajima, Y.; Maeda, H.; Maruta, S. Photocontrol of kinesin ATPase activity using an azobenzene derivative (2007), J. Biochem., 142, 691-698.
[Luo 2007] Luo, L.; Parrish, C.A.; Nevins, N.; McNulty, D.E.; Chaudhari, A.M.; Carson, J.D.; Sudakin, V.; Shaw, A.N.; Lehr, R.; Zhao, H.; Sweitzer, S.; Lad, L.; Wood, K.W.; Sakowicz, R.; Annan, R.S.; Huang, P.S.; Jackson, J.R.; Dhanak, D.; Copeland, R.A.; Auger, K.R. ATP-competitive inhibitors of the mitotic kinesin KSP that function via an allosteric mechanism (2007), Nat. Chem. Biol., 3, 722-726.
[Thoresen 2008] Thoresen, T.; Gelles, J. Processive movement by a kinesin heterodimer with an inactivating mutation in one head (2008), Biochemistry, 47, 9514-9521.
[Hackney 2009] Hackney, D.D.; Baek, N.; Snyder, A.C. Half-site inhibition of dimeric kinesin head domains by monomeric tail domains (2009), Biochemistry, 48, 3448-3456.
[Taba 2008] Taba, T.; Edamatsu, M.; Toba, S.; Shibata, K.; Imafuku, Y.; Toyoshima, Y.Y.; Tawada, K.; Yamada, A. Direction and speed of microtubule movements driven by kinesin motors arranged on catchin thick filaments (2008), Cell Motil. Cytoskeleton, 65, 816-826.
[Yildiz 2008] Yildiz, A.; Tomishige, M.; Gennerich, A.; Vale, R.D. Intramolecular strain coordinates kinesin stepping behavior along microtubules (2008), Cell, 134, 1030-1041.
[Cochran 2009] Cochran, J.C.; Sindelar, C.V.; Mulko, N.K.; Collins, K.A.; Kong, S.E.; Hawley, R.S.; Kull, F.J. ATPase cycle of the nonmotile kinesin NOD allows microtubule end tracking and drives chromosome movement (2009), Cell, 136, 110-122.
[van den Wildenberg 2008] van den Wildenberg, S.M.; Tao, L.; Kapitein, L.C.; Schmidt, C.F.; Scholey, J.M.; Peterman, E.J. The homotetrameric kinesin-5 KLP61F preferentially crosslinks microtubules into antiparallel orientations (2008), Curr. Biol., 18, 1860-1864.
[Mans 2008] Mans, D.A.; Lolkema, M.P.; van Beest, M.; Daenen, L.G.; Voest, E.E.; Giles, R.H. Mobility of the von Hippel-Lindau tumour suppressor protein is regulated by kinesin-2 (2008), Exp. Cell Res., 314, 1229-1236.
[Bisbal 2009] Bisbal, M.; Wojnacki, J.; Peretti, D.; Ropolo, A.; Sesma, J.; Jausoro, I.; Caceres, A. KIF4 mediates anterograde translocation and positioning of ribosomal constituents to axons (2009), J. Biol. Chem., 284, 9489-9497.
[Kapitein 2008] Kapitein, L.C.; Kwok, B.H.; Weinger, J.S.; Schmidt, C.F.; Kapoor, T.M.; Peterman, E.J. Microtubule cross-linking triggers the directional motility of kinesin-5 (2008), J. Cell Biol., 182, 421-428.
[Martinez 2008] Martinez, N.W.; Xue, X.; Berro, R.G.; Kreitzer, G.; Resh, M.D. Kinesin KIF4 regulates intracellular trafficking and stability of the human immunodeficiency virus type 1 Gag polyprotein (2008), J. Virol., 82, 9937-9950.
[Grissom 2009] Grissom, P.M.; Fiedler, T.; Grishchuk, E.L.; Nicastro, D.; West, R.R.; McIntosh, J.R. Kinesin-8 from fission yeast: a heterodimeric, plus-end-directed motor that can couple microtubule depolymerization to cargo movement (2009), Mol. Biol. Cell, 20, 963-972.
[Asenjo 2009] Asenjo, A.B.; Sosa, H. A mobile kinesin-head intermediate during the ATP-waiting state (2009), Proc. Natl. Acad. Sci. USA, 106, 5657-5662.
[Schiemann 2010] Schiemann, K.; Finsinger, D.; Zenke, F.; Amendt, C.; Knoechel, T.; Bruge, D.; Buchstaller, H.P.; Emde, U.; Staehle, W.; Anzali, S. The discovery and optimization of hexahydro-2H-pyrano[3,2-c]quinolines (HHPQs) as potent and selective inhibitors of the mitotic kinesin-5 (2010), Bioorg. Med. Chem. Lett., 20, 1491-1495.
[Barsanti 2010] Barsanti, P.A.; Wang, W.; Ni, Z.J.; Duhl, D.; Brammeier, N.; Martin, E.; Bussiere, D.; Walter, A.O. The discovery of tetrahydro-beta-carbolines as inhibitors of the kinesin Eg5 (2010), Bioorg. Med. Chem. Lett., 20, 157-160.
[Verbrugge 2009] Verbrugge, S.; Lechner, B.; Woehlke, G.; Peterman, E.J. Alternating-site mechanism of kinesin-1 characterized by single-molecule FRET using fluorescent ATP analogues (2009), Biophys. J., 97, 173-182.
[Adio 2009b] Adio, S.; Woehlke, G. Properties of the kinesin-3 NcKin3 motor domain and implications for neck function (2009), FEBS J., 276, 3641-3655.
[Zhang 2010] Zhang, M.; Zhang, B.; Qian, Q.; Yu, Y.; Li, R.; Zhang, J.; Liu, X.; Zeng, D.; Li, J.; Zhou, Y. Brittle Culm 12, a dual-targeting kinesin-4 protein, controls cell-cycle progression and wall properties in rice (2010), Plant J., 63, 312-328.
[Masuda 2011] Masuda, N.; Shimodaira, T.; Shiu, S.J.; Tokai-Nishizumi, N.; Yamamoto, T.; Ohsugi, M. Microtubule stabilization triggers the plus-end accumulation of Kif18A/kinesin-8 (2011), Cell Struct. Funct., 36, 261-267.
[Uchimura 2010] Uchimura, S.; Oguchi, Y.; Hachikubo, Y.; Ishiwata, S.; Muto, E. Key residues on microtubule responsible for activation of kinesin ATPase (2010), EMBO J., 29, 1167-1175.
[Friel 2011] Friel, C.T.; Howard, J. The kinesin-13 MCAK has an unconventional ATPase cycle adapted for microtubule depolymerization (2011), EMBO J., 30, 3928-3939.
[Abualhasan 2012] Abualhasan, M.; Good, J.; Wittayanarakul, K.; Anthony, N.; Berretta, G.; Rath, O.; Kozielski, F.; Sutcliffe, O.; MacKay, S. Doing the methylene shuffle - Further insights into the inhibition of mitotic kinesin Eg5 with S-trityl L-cysteine (2012), Eur. J. Med. Chem., 54, 483-498.
[Umezu 2011] Umezu, N.; Umeki, N.; Mitsui, T.; Kondo, K.; Maruta, S. Characterization of a novel rice kinesin O12 with a calponin homology domain (2011), J. Biochem., 149, 91-101.
[Zhao 2010] Zhao, Y.C.; Kull, F.J.; Cochran, J.C. Modulation of the kinesin ATPase cycle by neck linker docking and microtubule binding (2010), J. Biol. Chem., 285, 25213-25220.
[Parke 2010] Parke, C.; Wojcik, E.; Kim, S.; Worthylake, D. ATP hydrolysis in Eg5 kinesin involves a catalytic two-water mechanism (2010), J. Biol. Chem., 285, 5859-5867.
[Nagarajan 2012] Nagarajan, S.; Skoufias, D.A.; Kozielski, F.; Pae, A.N. Receptor-ligand interaction-based virtual screening for novel Eg5/kinesin spindle protein inhibitors (2012), J. Med. Chem., 55, 2561-2573.
[Hu 2012a] Hu, L.; Hu, H.; Li, Z. A kinetoplastid-specific kinesin is required for cytokinesis and for maintenance of cell morphology in Trypanosoma brucei (2012), Mol. Microbiol., 83, 565-578.
[Yang 2011] Yang, X.Y.; Chen, Z.W.; Xu, T.; Qu, Z.; Pan, X.D.; Qin, X.H.; Ren, D.T.; Liu, G.Q. Arabidopsis kinesin KP1 specifically interacts with VDAC3, a mitochondrial protein, and regulates respiration during seed germination at low temperature (2011), Plant Cell, 23, 1093-1106.
[Yokoyama 2015] Yokoyama, H.; Sawada, J.; Katoh, S.; Matsuno, K.; Ogo, N.; Ishikawa, Y.; Hashimoto, H.; Fujii, S.; Asai, A. Structural basis of new allosteric inhibition in kinesin spindle protein Eg5 (2015), ACS Chem. Biol., 10, 1128-1136.
[Braun 2015] Braun, J.; Moeckel, M.M.; Strittmatter, T.; Marx, A.; Groth, U.; Mayer, T.U. Synthesis and biological evaluation of optimized inhibitors of the mitotic kinesin Kif18A (2015), ACS Chem. Biol., 10, 554-560.
[Chakraborty 2015] Chakraborty, S.; Zheng, W. Decrypting the structural, dynamic, and energetic basis of a monomeric kinesin interacting with a tubulin dimer in three ATPase states by all-atom molecular dynamics simulation (2015), Biochemistry, 54, 859-869.
[Shang 2014] Shang, Z.; Zhou, K.; Xu, C.; Csencsits, R.; Cochran, J.C.; Sindelar, C.V. High-resolution structures of kinesin on microtubules provide a basis for nucleotide-gated force-generation (2014), eLife, 3, e04686.
[DeBerg 2013] DeBerg, H.A.; Blehm, B.H.; Sheung, J.; Thompson, A.R.; Bookwalter, C.S.; Torabi, S.F.; Schroer, T.A.; Berger, C.L.; Lu, Y.; Trybus, K.M.; Selvin, P.R. Motor domain phosphorylation modulates kinesin-1 transport (2013), J. Biol. Chem., 288, 32612-32621.
[Muretta 2013] Muretta, J.M.; Behnke-Parks, W.M.; Major, J.; Petersen, K.J.; Goulet, A.; Moores, C.A.; Thomas, D.D.; Rosenfeld, S.S. Loop L5 assumes three distinct orientations during the ATPase cycle of the mitotic kinesin Eg5: a transient and time-resolved fluorescence study (2013), J. Biol. Chem., 288, 34839-34849.
[Wang 2015] Wang, W.; Shen, T.; Guerois, R.; Zhang, F.; Kuerban, H.; Lv, Y.; Gigant, B.; Knossow, M.; Wang, C. New insights into the coupling between microtubule depolymerization and ATP hydrolysis by kinesin-13 protein Kif2C (2015), J. Biol. Chem., 290, 18721-18731.
[Hu 2012b] Hu, H.; Hu, L.; Yu, Z.; Chasse, A.E.; Chu, F.; Li, Z. An orphan kinesin in trypanosomes cooperates with a kinetoplastid-specific kinesin to maintain cell morphology by regulating subpellicular microtubules (2012), J. Cell Sci., 125, 4126-4136.
[Chang 2013] Chang, Q.; Nitta, R.; Inoue, S.; Hirokawa, N. Structural basis for the ATP-induced isomerization of kinesin (2013), J. Mol. Biol., 425, 1869-1880.
[Locke 2017] Locke, J.; Joseph, A.P.; Pena, A.; Moeckel, M.M.; Mayer, T.U.; Topf, M.; Moores, C.A. Structural basis of human kinesin-8 function and inhibition (2017), Proc. Natl. Acad. Sci. USA, 114, E9539-E9548 .
[Fang 2018] Fang, J.; Yuan, S.; Li, C.; Jiang, D.; Zhao, L.; Peng, L.; Zhao, J.; Zhang, W.; Li, X. Reduction of ATPase activity in the rice kinesin protein Stemless Dwarf1 inhibits cell division and organ development (2018), Plant J., 96, 620-634.